Organism: Escherichia coli O127:H6 (strain E2348/69 / EPEC)

Sub-pathway: CoA from (R)-pantothenate
Step 1 of 5: Pantothenate kinase, gene coaA (E2348C_4286), UniProt B7UNV0, EC 2.7.1.33
  (R)-pantothenate + ATP = (R)-4'-phosphopantothenate + ADP + H(+) [RHEA:16373]
  Location: Cytoplasm
  Evidence for the pathway: by sequence model
Step 4 of 5: Phosphopantetheine adenylyltransferase, gene coaD (E2348C_3882), UniProt B7ULI9, EC 2.7.7.3
  (R)-4'-phosphopantetheine + ATP + H(+) = 3'-dephospho-CoA + diphosphate [RHEA:19801]
  Cofactors: Mg(2+)
  Location: Cytoplasm
  Evidence for the pathway: by sequence model

Pathway: coenzyme A biosynthesis (cofactor biosynthesis) in Escherichia coli O127:H6 (strain E2348/69 / EPEC).
